AGRP: pathway-derived functional interactions
Reactome functional interaction network. Organism: Homo sapiens.

AGRP is functionally linked, without direction, to [same complex, shared input] MC4R, SDC3.
AGRP is functionally linked, without direction, to [shared input] POMC.